TCERG1L (Homo sapiens): relations recorded in Comparative Toxicogenomics Database
This database curates links between chemicals and genes. Its gene-to-gene pairs are inferred by rule, often only because both genes are linked to the same chemical, so the cited papers may not show a direct effect.

TCERG1L has its expression controlled by NOG [PMID 27188386].
TCERG1L is affected by 5-aza-2'-deoxycytidine [PMID 23300844]; Aflatoxin B2 alpha [PMID 30157460]; CGP 52608 [PMID 28238834]; Resveratrol [PMID 23557933]; aflatoxin B1 [PMID 30157460]; all-trans-retinoic acid [PMID 23724009]; arsenite(3-) [PMID 23974009]; benzo[a]pyrene [PMID 27901495, 30157460]; benzo[e]pyrene [PMID 30157460]; bis(2-ethylhexyl) phthalate [PMID 31163220]; bisphenol A [PMID 31601247]; cisplatin [PMID 23300844]; dorsomorphin [PMID 27188386]; folic acid [PMID 21867686]; fonofos [PMID 22847954]; formaldehyde [PMID 27905399]; iron dichloride [PMID 35984750]; methapyrilene [PMID 30157460]; parathion [PMID 22847954]; phenylmercury acetate [PMID 26272509, 27188386]; terbufos [PMID 22847954]; trichostatin A [PMID 24935251, 26272509, 26705709, 27188386]; valproic acid [PMID 23179753, 24383497, 24935251, 25979313, 26272509, 27188386 and 2 more]; vorinostat [PMID 27188386].
TCERG1L is in a complex with RORA.